tekt3 (ZFIN:ZDB-GENE-080130-2)
Organism: Danio rerio
Type: Gene Ontology causal activity model

Annotated activities:
- tekt3 acts causally upstream of or within cilium assembly [mutant phenotype: PMID 27903883]